A drug group

Class
* Blood modifier agent
* DG02016  Hemostatics
* DG02014  Blood coagulation accelerant

This drug group is Vitamin K.
KEGG drug group DG01603

Members
* D00148  Phytonadione (JP18/USP); Phytomenadione (INN)  <JP/US>
* Menadione
* D02335  Menadione (USP)
* D08177  Menadione sodium bisulfite (INN)
* D00100  Menatetrenone (JP18/INN)  <JP>
* Menadiol
* D08175  Menadiol (BAN)
* D04908  Menadiol sodium diphosphate (USP)
* D08176  Menadiol sodium sulfate (INN)

Comment
* ATC code: B02BA
